Kinetic measurements of one enzymatic reaction
Beta vulgaris: adenosylhomocysteinase (EC 3.3.1.1). Source: Purification and properties of S-adenosyl-L-homocysteine hydrolase from leaves of spinach beet (PMID 3135).
  - forward direction; tissue leaf; rate law Michaelis-Menten; pH 8.5, 30 °C; Vmax 6.222e-06 mol s^-1 g^-1, Km(S-Adenosyl-L-homocysteine) 4.1e-05 M, concentration(S-Adenosyl-L-homocysteine) 0.001428 M, concentration(unknown compound) 0.05 mg/ml
Homo sapiens: adenosylhomocysteinase (EC 3.3.1.1).
  - reverse direction; rate law Michaelis-Menten; recombinant; pH 7.2, 37 °C; concentration(unknown compound) 0.0047 mg/ml, kcat 9.7 s^-1, kcat/Km(Adenosine) 6.9e+06 M^-1 s^-1, Km(Adenosine) 1.4e-06 M
Homo sapiens: adenosylhomocysteinase (EC 3.3.1.1), AHCY (P23526). Source: Chemical Modification and Site-directed Mutagenesis of Cysteine Residues in Human Placental S-Adenosylhomocysteine Hydrolase (PMID 8910410).
  - forward direction; tissue placenta; rate law Michaelis-Menten; recombinant; pH 7.2, 37 °C; kcat 3.8 s^-1, concentration(unknown compound) 0.0047 mg/ml, Km(S-Adenosyl-L-homocysteine) 7.9e-06 M, concentration(S-Adenosyl-L-homocysteine) 0 to 0.0005 M, kcat/Km(S-Adenosyl-L-homocysteine) 4.8e+05 M^-1 s^-1
  - forward direction; tissue placenta
  - reverse direction; tissue placenta
  - reverse direction; tissue placenta; rate law Michaelis-Menten; recombinant; pH 7.2, 37 °C; Km(L-Homocysteine) 8.81e-05 M, kcat 9.8 s^-1, kcat/Km(L-Homocysteine) 1.1e+05 M^-1 s^-1, concentration(unknown compound) 0.0047 mg/ml
Mesocricetus auratus: adenosylhomocysteinase (EC 3.3.1.1). Source: S-Adenosylhomocysteine hydrolase from hamster liver: purification and kinetic properties (PMID 6639063).
  - forward direction; tissue liver; rate law Michaelis-Menten; pH 7.6, 37 °C; concentration(S-Adenosyl-L-homocysteine) 1e-06 to 2e-05 M, Km(S-Adenosyl-L-homocysteine) 1.4e-06 ± 5e-08 M, Vmax 6.333e-09 ± 3.333e-10 katal, concentration(unknown compound) 0.00015 mg/ml
  - forward direction; tissue liver; inhibited by 3-Deazaadenosylhomocysteine; rate law Competitive inhibition; pH 7.6, 37 °C; Ki(3-Deazaadenosylhomocysteine) 7e-08 M, concentration(3-Deazaadenosylhomocysteine) 0 to 5e-05 M, concentration(unknown compound) 0.00015 mg/ml, concentration(S-Adenosyl-L-homocysteine) 0 to 2e-05 M
  - forward direction; tissue liver; inhibited by 3-Deazaaristeromycin; rate law Competitive inhibition; pH 7.6, 37 °C; concentration(S-Adenosyl-L-homocysteine) 0 to 2e-05 M, concentration(3-Deazaaristeromycin) 0 to 0.0001 M, concentration(unknown compound) 0.00015 mg/ml, Ki(3-Deazaaristeromycin) 1e-09 M
Rattus norvegicus: adenosylhomocysteinase (EC 3.3.1.1).
  - reverse direction; rate law Michaelis-Menten; recombinant; pH 7.2, 37 °C; Vmax 0.0001425 ± 1.35e-05 mol s^-1 g^-1, Km(Adenosine) 9.1e-07 ± 2e-08 M, concentration(L-Homocysteine) 0.005 M, concentration(Adenosine) 0 to 0.0001 M
  - reverse direction; rate law Michaelis-Menten; recombinant; pH 7.2, 37 °C; Vmax 0.000138 ± 6.667e-06 mol s^-1 g^-1, concentration(L-Homocysteine) 0 to 0.005 M, Km(L-Homocysteine) 8.05e-05 ± 9.3e-06 M, concentration(Adenosine) 5e-05 M
Rattus norvegicus: adenosylhomocysteinase (EC 3.3.1.1), Ahcy (P10760). Source: The Role of Cysteine 78 in Fluorosulfonylbenzoyladenosine Inactivation of Rat Liver S-Adenosylhomocysteine Hydrolase (PMID 8307967).
  - forward direction; tissue liver; rate law Michaelis-Menten; recombinant; pH 6.9, 37 °C; Km(S-Adenosyl-L-homocysteine) 7.71e-06 ± 5.3e-07 M, concentration(S-Adenosyl-L-homocysteine) 0 to 0.0001 M, Vmax 3.733e-05 ± 1e-06 mol s^-1 g^-1
  - forward direction; tissue liver; concentration(S-Adenosyl-L-homocysteine) 0 to 0.0001 M, Vmax 2.333e-06 mol s^-1 g^-1
  - forward direction; tissue liver; Vmax 3.85e-05 ± 2.833e-06 mol s^-1 g^-1, Km(S-Adenosyl-L-homocysteine) 5.41e-06 ± 1.06e-06 M, concentration(S-Adenosyl-L-homocysteine) 0 to 0.0001 M
  - reverse direction; tissue liver; concentration(L-Homocysteine) 0.005 M, Km(Adenosine) 1.97e-06 ± 2.6e-07 M, concentration(Adenosine) 0 to 0.0001 M, Vmax 0.0001595 ± 9.833e-06 mol s^-1 g^-1
  - reverse direction; tissue liver; Km(L-Homocysteine) 9.09e-05 ± 1.12e-05 M, concentration(L-Homocysteine) 0 to 0.005 M, Vmax 9.967e-05 ± 5.333e-06 mol s^-1 g^-1, concentration(Adenosine) 5e-05 M
  - reverse direction; tissue liver; Vmax 1.333e-05 mol s^-1 g^-1, concentration(L-Homocysteine) 0.005 M, concentration(Adenosine) 0 to 0.0001 M
Thermotoga maritima: adenosylhomocysteinase (EC 3.3.1.1), ahcY (O51933). Source: Structure-based activity prediction for an enzyme of unknown function (PMID 17603473).
  - forward direction; rate law Michaelis-Menten; recombinant; pH 8, 30 °C; Km(S-Adenosyl-L-homocysteine) 2.1e-05 ± 4e-06 M, concentration(unknown compound) 1.3e-05 M, kcat/Km(S-Adenosyl-L-homocysteine) 110 ± 20 M^-1 s^-1, kcat 0.24 ± 0.02 s^-1

Reaction: H2O + S-Adenosyl-L-homocysteine <-> Adenosine + L-Homocysteine (SABIO-RK)
Pathways: Cysteine and methionine metabolism; Metabolic pathways
KEGG Reaction: R00192
MetaNetX Reaction: MNXR95492
Rhea Reaction: 21710
MetaCyc Reaction: ADENOSYLHOMOCYSTEINASE-RXN